A pathway in Bos taurus.

How the pathway is wired:
- (SPHK1, SPHK2, ASAH1, SMPD2) -> S1PR1
- S1PR1 -> RACGAP1 (dashed line)
- S1PR1 -> (GNAI1, GNAI2, GNAI3)
- (GNAI1, GNAI2, GNAI3) -> (PLCB1, PLCB2, PLCB3)
- (GNAI1, GNAI2, GNAI3) -> PIK3C2B
- (GNAI1, GNAI2, GNAI3) -> (MAPK3, MAPK1, MAPK6, MAPK4, MAPK7, MAPK12)
- PIK3C2B -> (AKT1, AKT2, AKT3)
- (AKT1, AKT2, AKT3) -> S1PR1

Also drawn, without a connecting line: (S1PR2, S1PR3, S1PR5)

Members (25): SPHK1, SPHK2, ASAH1, SMPD2, S1PR1, S1PR2, S1PR3, S1PR5, PLCB1, PLCB2, PLCB3, MAPK3, MAPK1, MAPK6, MAPK4, MAPK7, MAPK12, GNAI1, GNAI2, GNAI3, AKT1, AKT2, AKT3, PIK3C2B, RACGAP1

This is the pathway: S1P receptor signal transduction
Organism: Bos taurus. WikiPathways WP1081.
This pathway was inferred from Homo sapiens pathway WP26 with a 100.0% conversion rate.
Classified as: sphingosine 1-phosphate signaling pathway; G protein mediated signaling pathway

Metabolism of sphingomyelin by the sphingomyelinase, ceramidase (Cer'ase) and the sphingosine kinase (SK) enzymes results in formation of S1P and receptor activation. Autocrine and paracrine modes of receptor activation have been implied but have yet to be rigorously proven. Critical signaling molecules, such as phospholipase C (PLC), ERK, PI3K, and Akt are activated. Active Akt binds to the receptor and phosphorylates the third intracellular loop, which is essential for Rac activation.

Representation of Figure  2. from T. Hla, et al. 2001, Science, 294, pg. 1877

Diagram labels: GPCRs similar to S1P
References:
- Hla T et al. (2001) Lysophospholipids--receptor revelations. Science. PMID 11729304